Ortholog: maltose/moltooligosaccharide transporter
KEGG ortholog K16211
Symbol: malY, malT

Functional classification
* KEGG Orthology (KO) > Brite Hierarchies > Protein families: signaling and cellular processes > Transporters
* Transporters > Other transporters > Electrochemical potential-driven transporters

Cross-references
* COG: COG0477
* TC: 2.A.2.6

References
* Lohmiller S et al. TonB-dependent maltose transport by Caulobacter crescentus. Microbiology 154:1748-54 (2008) doi:10.1099/mic.0.2008/017350-0
